Increased, activation of T (T) helper (h) type 2 cells
Key event 1499, AOP-Wiki

Level of organisation: Tissue
Upstream events: Loss of alveolar capillary membrane integrity
Downstream events: Increased, fibroblast proliferation and myofibroblast differentiation

Part of:
- Substance interaction with the pulmonary resident cell membrane components leading to pulmonary fibrosis (AOP 173, as key event)

How it works:
Naïve CD4+ T cells differentiate into four types of T helper (Th) cells – Th1, Th2, Th17 and inducible regulatory T cells following exposure to infectious agents. The differentiation process begins when antigen presenting cells (APCs) come in contact with toxic substances and is mainly driven by cytokines that make up the microenvironment. For example, increased concentrations of Interleukin (IL)-12 secreted by APCs in the environment may be biased towards Th1 type and increased IL-6 or IL-4 in the environment may commit to Th2 type differentiation. Th1 cytokines, Interferon gamma (IFN-γ) and IL-12 induce inflammation, aid in clearance of toxic substances, induce tissue damage and control the fibrotic responses. IFN-γ has suppressive effects on the production of extracellular matrix proteins including collagen and fibronectin. The Th2 response suppresses Th1 mediated response, which results in decreased Th1 cell-mediated tissue damage but at the same time contributing to the persistence of toxic substances leading to perpetuation of tissue damage, triggering uncontrolled healing response. The major sources of Th2 cytokines are Th2 cells themselves; however, mast cells, macrophages, epithelial cells and activated fibroblasts have shown to produce IL-4, IL-13 and IL-10 upon appropriate stimulation. Th2 cytokines IL-4 and IL-13 regulate wound healing.
Literature evidence for its perturbation in the context of pulmonary fibrosis:
For fibroplasia or fibrosis, the type of CD4+ T cell response that develops is crucial. Studies conducted in mice that do not express Th2 cytokines IL-4, IL-5 and IL-13 show complete attenuation of fibrosis despite the highly active Th1 response. Th2 cytokines IL-4 and IL-13 are elevated in fibrotic lungs; IL-13 activates Transforming growth factor beta 1 (TGF-β1) and initiates fibroblast proliferation and differentiation in lung fibrosis (Lee et al., 2001). Overexpression of IL-13 induces sub-epithelial airway fibrosis in mice in the absence of any other external pro-inflammatory or pro-fibrotic stimulus (Zhu et al., 1999). Both multi-walled carbon nanotubes (MWCNTs) and single-walled carbon nanotubes induce elevated expression of IL-4 and IL-13 in bronchoalveolar lavage fluid (BALF) of mouse lungs (Park et al., 2011), and increased levels of IL-25 and IL- 33 in BALF and mouse lungs exposed to MWCNTs (Dong and Ma, 2018). In a rare human study, increased levels IL-4 and IL-5 were observed in the sputum of humans exposed to MWCNTs at an occupational setting (Fatkhutdinova et al., 2016). Overexpression of IL-10 increases IL-4 and IL-13 production and lung fibrosis following exposure to silica (Barbarin et al., 2005). Alveolar macrophages from asbestosis patients (a form of lung fibrosis) exhibit M2 phenotype (He et al., 2013). Ex vivo culture of alveolar macrophages obtained from BALF of patients suffering from idiopathic pulmonary fibrosis with collagen type I showed enhanced levels of M2 macrophage markers C-C motif chemokine ligand (CCL)-18, CCL-2 and CD204 (Stahl et al., 2013). Th2 response associated expression of IL-33 cytokine enhances polarisation of M2 macrophages and inducing M2-mediated expression of IL-13 and TGF-β1 in mice (Dong and Ma, 2018). Cigarette smoke induces expression of genes associated with M2 sub-phenotypes, which is further enhanced in smokers presenting with chronic obstructive pulmonary disease (Shaykhiev et al., 2009).

How it is measured or detected:
Targeted enzyme-linked immunosorbent assays (ELISA) or real-time quantitative polymerase chain reaction (qRT-PCR) (routinely used and recommended):
The ELISA and qRT-PCR are routinely used to assess the levels of protein and mRNA of several Th1 and Th2 cytokines including IL-4, IL-5, IL- 13, IL-10, IL-12, IFN-γ. In addition, the levels of TGF-β is also assessed, expression of which is increased following induction of IL-13 synthesis. The other genes of relevance to Th2 response and eventual pro-fibrotic response include Arginine (Arg)-1 and Arg-2. BALF supernatant collected from lungs of animals exposed to toxic substances or human patients is used. Tissue homogenates or cell pellets can also be used. Expression of these genes and proteins can be assessed in in vitro cell cultures exposed to pro-fibrotic stimulus. Apart from assaying single protein or gene at a time, cytokine bead arrays or cytokine PCR arrays can be used to detect a whole panel of Th1 and/or Th2 cytokines using a multiplex method. This method is quantitative and especially advantageous when the sample amount available for testing is scarce. The details of ELISA and qRT-PCR are described under Event 1495. The details of BALF sample collection is described under Event 1497.

References:
1. Barbarin V, Xing Z, Delos M, Lison D, Huaux F. Pulmonary overexpression of IL-10 augments lung fibrosis and Th2 responses induced by silica particles. Am J Physiol Lung Cell Mol Physiol. 2005 May;288(5):L841-8. doi: 10.1152/ajplung.00329.2004.
2. Dong J, Ma Q. Type 2 Immune Mechanisms in Carbon Nanotube-Induced Lung Fibrosis. Front Immunol. 2018 May 22;9:1120. doi: 10.3389/fimmu.2018.01120.
3. Fatkhutdinova LM, Khaliullin TO, Vasil'yeva OL, Zalyalov RR, Mustafin IG, Kisin ER, Birch ME, Yanamala N, Shvedova AA. Fibrosis biomarkers in workers exposed to MWCNTs. Toxicol Appl Pharmacol. 2016 May 15;299:125-31. doi: 10.1016/j.taap.2016.02.016.
4. He C, Ryan AJ, Murthy S, Carter AB. Accelerated development of pulmonary fibrosis via Cu,Zn-superoxide dismutase-induced alternative activation of macrophages. J Biol Chem. 2013 Jul 12;288(28):20745-57. doi: 10.1074/jbc.M112.410720.
5. Lee CG, Homer RJ, Zhu Z, Lanone S, Wang X, Koteliansky V, Shipley JM, Gotwals P, Noble P, Chen Q, Senior RM, Elias JA. Interleukin-13 induces tissue fibrosis by selectively stimulating and activating transforming growth factor beta(1). J Exp Med. 2001 Sep 17;194(6):809-21. doi: 10.1084/jem.194.6.809.
6. Park EJ, Roh J, Kim SN, Kang MS, Han YA, Kim Y, Hong JT, Choi K. A single intratracheal instillation of single-walled carbon nanotubes induced early lung fibrosis and subchronic tissue damage in mice. Arch Toxicol. 2011 Sep;85(9):1121-31. doi: 10.1007/s00204-011-0655-8.
7. Shaykhiev R, Krause A, Salit J, Strulovici-Barel Y, Harvey BG, O'Connor TP, Crystal RG. Smoking-dependent reprogramming of alveolar macrophage polarization: implication for pathogenesis of chronic obstructive pulmonary disease. J Immunol. 2009 Aug 15;183(4):2867-83. doi: 10.4049/jimmunol.0900473.
8. Stahl M, Schupp J, Jäger B, Schmid M, Zissel G, Müller-Quernheim J, Prasse A. Lung collagens perpetuate pulmonary fibrosis via CD204 and M2 macrophage activation. PLoS One. 2013 Nov 20;8(11):e81382. doi: 10.1371/journal.pone.0081382.
9. Zhu Z, Homer RJ, Wang Z, Chen Q, Geba GP, Wang J, Zhang Y, Elias JA. Pulmonary expression of interleukin-13 causes inflammation, mucus hypersecretion, subepithelial fibrosis, physiologic abnormalities, and eotaxin production. J Clin Invest. 1999 Mar;103(6):779-88. doi: 10.1172/JCI5909.